Organism: Escherichia coli K-12 MG1655
Source: EcoCyc 27.1

Steps:
1. NAD(P)+ + L-idonate <=> NAD(P)H + 5-dehydro-D-gluconate + H+ (EC 1.1.1.264)
   enzyme: L-idonate 5-dehydrogenase, encoded by idnD (b4267); Km 5-dehydro-D-gluconate 1000 µM, L-idonate 25000 µM; evidence: experimental, PMID 9658018
2. NAD(P)H + 5-dehydro-D-gluconate + H+ <=> NAD(P)+ + D-gluconate (EC 1.1.1.69)
   enzyme: 5-keto-D-gluconate 5-reductase, encoded by idnO (b4266); Km 5-dehydro-D-gluconate 500 µM, D-gluconate 2000 µM; evidence: experimental, PMID 9658018, 10427017. Note: The specific activity of the enzyme in the 5-keto-D-gluconate 5-reductase direction is more than 10-fold higher than in the oxidation direction [PMID 9658018]. Although the enzyme can utilize both NADH and NADPH, it has three times the activity using NADH [PMID 10427017].
3. ATP + D-gluconate => H+ + ADP + D-gluconate 6-phosphate (EC 2.7.1.12)
   enzyme: D-gluconate kinase, encoded by gntK (b3437); inhibited by pyruvate; Km ATP 123 µM, D-gluconate 42 µM; evidence: experimental, PMID 8925917, 8655507. Note: Partial purification of a gluconokinase was first described in E. coli B [PMID 14832279].
   enzyme: D-gluconate kinase, encoded by idnK (b4268); evidence: experimental, PMID 3040894. Note: Partial purification of a gluconokinase was first described in E. coli B [PMID 14832279].

Genes (4): idnD, idnO, gntK, idnK

Pathway name: L-idonate degradation

Identifier: IDNCAT-PWY
Synonyms: L-idonic acid catabolism; L-idonate catabolism
Pathway class: Aldonic Acid Degradation
Part of: ketogluconate metabolism
Linked pathways: D-gluconate -> gluconate transporter; 5-dehydro-D-gluconate -> 5-ketogluconate transporter; L-idonate -> L-idonate transporter; D-gluconate 6-phosphate -> Entner-Doudoroff shunt -> pentose phosphate pathway (oxidative branch) I
Evidence: experimental
References: PMID 9658018

Summary:
L-idonate can serve as the sole source of carbon for growth of E. coli. After transport into the cell, L-idonate first undergoes dehydrogenation to 5-dehydro-D-gluconate, followed by a reduction to D-gluconate. D-Gluconate is then phosphorylated to D-gluconate 6-phosphate, which is an intermediate of central carbon metabolism and can enter either the Entner-Doudoroff shunt or the pentose phosphate pathway (oxidative branch) I.

Review: [PMID 9657988]
